Curated chemical-gene interactions, Comparative Toxicogenomics Database
Organism: Homo sapiens

Effects on cell and tissue processes:
- [[Deferoxamine results in decreased epithelial structure maintenance] which results in increased transepithelial transport] which results in increased transport of the compound, in Retinal Pigment Epithelium, Cell Line (PMID 33962019)
- [[[Glucose co-treated with Deferoxamine] results in decreased epithelial structure maintenance] which results in increased transepithelial transport] which results in increased transport of the compound, in Retinal Pigment Epithelium, Cell Line (PMID 33962019)
- Melatonin inhibits the reaction [[[[Glucose co-treated with Deferoxamine] results in decreased epithelial structure maintenance] which results in increased transepithelial transport] which results in increased transport of the compound], in Retinal Pigment Epithelium, Cell Line (PMID 33962019)

Compound: fluorescein-dextran (MeSH C052526)
